MNXR146546: L-threonine:tRNA(Thr) ligase (AMP-forming)

Reaction: diphosphate (MNXM11) + AMP (MNXM728294) + L-Threonyl-tRNA(Thr) (MNXM741233) = L-threonine (MNXM142) + ATP (MNXM3) + a tRNAThr (MNXM90883)
Not balanced or not checked.
Compounds:
- diphosphate (MNXM11; chebi:33019), HO7P2, charge -3, SMILES [H]OP(=O)([O-])OP(=O)([O-])[O-]
- AMP (MNXM728294; chebi:456215), C10H12N5O7P, charge -2, SMILES NC1=NC=NC2=C1N=CN2[C@@H]1O[C@H](COP(=O)([O-])[O-])[C@@H](O)[C@H]1O
- L-Threonyl-tRNA(Thr) (MNXM741233; keggC:C02992), C19H32NO18P2*3, charge 0, SMILES [*][C@@H]1O[C@H](COP(=O)(O)O[C@H]2[C@@H](O)[C@H]([*])O[C@@H]2COP(=O)(O)O[C@H]2[C@@H](O)[C@H]([*])O[C@@H]2CO)[C@@H](OC(=O)[C@@H](N)[C@H](C)O)[C@H]1O
- L-threonine (MNXM142; chebi:57926), C4H9NO3, charge 0, SMILES C[C@@H](O)[C@H]([NH3+])C(=O)[O-]
- ATP (MNXM3; chebi:30616), C10H12N5O13P3, charge -4, SMILES NC1=NC=NC2=C1N=CN2[C@@H]1O[C@H](COP(=O)([O-])OP(=O)([O-])OP(=O)([O-])[O-])[C@@H](O)[C@H]1O
- a tRNAThr (MNXM90883; metacycM:THR-tRNAs), C28H34N11O21P3*, charge -3, SMILES [*]OP(=O)([O-])OC[C@H]1O[C@@H](N2C=CC(N)=NC2=O)[C@H](O)[C@@H]1OP(=O)([O-])OC[C@H]1O[C@@H](N2C=CC(N)=NC2=O)[C@H](O)[C@@H]1OP(=O)([O-])OC[C@H]1O[C@@H](N2C=NC3=C(N)N=CN=C32)[C@H](O)[C@@H]1O
EC numbers: 6.1.1.3 (threonine--tRNA ligase)

The same reaction in each source database:
- KEGG R03663 (L-threonine:tRNA(Thr) ligase (AMP-forming)): ATP + L-Threonine + tRNA(Thr) <=> AMP + Diphosphate + L-Threonyl-tRNA(Thr)
